Automatic matches of the figure's words to Homo sapiens gene names (unchecked): BCL2, BECN1, PRKCA, GDF10, HSPA5, CEMIP, ATF4

Caption: Under detachment conditions, ATF4 triggered CEMIP transcription and enhanced PKCα membrane translocation, which regulated the serine70 phosphorylation of Bcl-2, while the subsequent dissociation of the Bcl-2/Beclin1 complex led to autophagy and cell survival.
Paper: ATF4/CEMIP/PKCα promotes anoikis resistance by enhancing protective autophagy in prostate cancer cells. Ying Yu, et al. Cell Death Dis. 2022 Jan;13(1):46. PMC8748688, F7
Pathway figure: Schematic diagram indicates the CEMIP regulating pathway in PCa cells
